cardenolide glucosides biosynthesis

Source: MetaCyc pathway diagram

Processes:
1. D-fucose + digitoxigenin => H2O + digiproside
   catalysed by: cardenolide β-D-fucohydrolase
2. digitoxigenin + UDP-fucose => digiproside + UDP + H+
   catalysed by: UDP-fucose:digitoxigenin 3-O-fucosyltransferase
3. digiproside + UDP-α-D-glucose => H+ + UDP + glucodigifucoside
   catalysed by: UDP-glucose:digiproside 4'-O-glucosyltransferase
4. digitoxigenin + UDP-α-D-glucose => 3-O-β-D-glucoside digitoxigenin + UDP + H+
   catalysed by: UDP-glucose:sterol 3-O-glucosyltransferase
5. digitoxigenin + UDP-fucose => UDP + H+ + digitoxigenin 3-O-β-D-quinovoside
   catalysed by: UDP-quinovose:digitoxigenin 3-O-quinovosyltransferase

Identifier: PWY-6036
